Pathway figure: High Glucose Aggravates Retinal Endothelial Cell Dysfunction by Activating the RhoA/ROCK1/pMLC/Connexin43 Signaling Pathway
Paper: High Glucose Aggravates Retinal Endothelial Cell Dysfunction by Activating the RhoA/ROCK1/pMLC/Connexin43 Signaling Pathway. Hongran Zhao, et al. Invest Ophthalmol Vis Sci. 2022 Jul;63(8):22. PMC9339693, F8

Caption: High glucose aggravates retinal endothelial cell dysfunction by activating RhoA/ROCK1/pMLC/Cx43 signaling pathway.
